Lipoprotein biosynthesis (N-acyl transfer): steps and enzymes across species

Class: Protein modification. Curated in 88 organisms.

Members:
- Apolipoprotein N-acyltransferase (EC 2.3.1.269), 80 proteins: N-terminal S-1,2-diacyl-sn-glyceryl-L-cysteinyl-[lipoprotein] + a glycerophospholipid = N-acyl-S-1,2-diacyl-sn-glyceryl-L-cysteinyl-[lipoprotein] + a 2-acyl-sn-glycero-3-phospholipid + H(+)
- Apolipoprotein N-acyltransferase 1 (EC 2.3.1.269), 4 proteins: N-terminal S-1,2-diacyl-sn-glyceryl-L-cysteinyl-[lipoprotein] + a glycerophospholipid = N-acyl-S-1,2-diacyl-sn-glyceryl-L-cysteinyl-[lipoprotein] + a 2-acyl-sn-glycero-3-phospholipid + H(+)
- Apolipoprotein N-acyltransferase 2 (EC 2.3.1.269), 4 proteins: N-terminal S-1,2-diacyl-sn-glyceryl-L-cysteinyl-[lipoprotein] + a glycerophospholipid = N-acyl-S-1,2-diacyl-sn-glyceryl-L-cysteinyl-[lipoprotein] + a 2-acyl-sn-glycero-3-phospholipid + H(+)
- Putative apolipoprotein N-acyltransferase (EC 2.3.1.269), 2 proteins: N-terminal S-1,2-diacyl-sn-glyceryl-L-cysteinyl-[lipoprotein] + a glycerophospholipid = N-acyl-S-1,2-diacyl-sn-glyceryl-L-cysteinyl-[lipoprotein] + a 2-acyl-sn-glycero-3-phospholipid + H(+)
- Bifunctional apolipoprotein N-acyltransferase/polyprenol monophosphomannose synthase (EC 2.3.1.269, 2.4.1.-, 2.4.1.83), 2 proteins: N-terminal S-1,2-diacyl-sn-glyceryl-L-cysteinyl-[lipoprotein] + a glycerophospholipid = N-acyl-S-1,2-diacyl-sn-glyceryl-L-cysteinyl-[lipoprotein] + a 2-acyl-sn-glycero-3-phospholipid + H(+); a di-trans,poly-cis-dolichyl phosphate + GDP-alpha-D-mannose = a di-trans,poly-cis-dolichyl beta-D-mannosyl phosphate + GDP
